Reaction: arsenite(3-) + Oxidized glutaredoxin = arsenate + Reduced glutaredoxin
Not balanced or not checked.
Compounds:
- arsenite(3-) (MNXM1092581; chebi:29866), AsO3, charge -3, SMILES [O-][As]([O-])[O-]
- Oxidized glutaredoxin (MNXM733042; sabiorkM:3025)
- arsenate (MNXM1137656; chebi:48597), HAsO4, charge -2, SMILES [H]O[As](=O)([O-])[O-]
- Reduced glutaredoxin (MNXM738119; sabiorkM:3024)

The same reaction in each source database:
- SABIO-RK: Reduced glutaredoxin + Arsenate = Oxidized glutaredoxin + Arsenite

Names: arsenate reductase (glutathione/glutaredoxin)
EC numbers: 1.20.4.1 (arsenate reductase (glutathione/glutaredoxin))
Source identifiers: SABIO-RK 5340
MetaNetX MNXR151343
